Organism: Mycolicibacterium gilvum (strain PYR-GCK) (Mycobacterium gilvum (strain PYR-GCK))

Sub-pathway: AMP from adenine
Step 1 of 1: Adenine phosphoribosyltransferase, gene apt (Mflv_3813), UniProt A4TBR2, EC 2.4.2.7
  AMP + diphosphate = 5-phospho-alpha-D-ribose 1-diphosphate + adenine [RHEA:16609]
  Location: Cytoplasm
  Evidence for the pathway: by sequence model

Pathway: AMP biosynthesis via salvage pathway (purine metabolism) in Mycolicibacterium gilvum (strain PYR-GCK) (Mycobacterium gilvum (strain PYR-GCK)).
